Vehicle Emissions (part 3 of 8)
Mus musculus, Comparative Toxicogenomics Database, MeSH D001335

- Slc25a27, Slc25a32, Slc25a35, Slc25a4, Slc26a6, Slc2a12, Slc30a10, Slc30a8, Slc35c1, Slc35e1, Slc38a4, Slc39a10, Slc45a2, Slc4a3, Slc4a4, Slc6a6, Slc7a6, Slc8a1, Slco1c1, Slf1, Slit3, Slitrk1, Smarca2, Smc3, Smc6, Smg7, Smim19, Smpdl3a, Smpx, Smug1, Smyd1, Snai2, Snrk, Snw1, Snx30, Sobp, Socs3, Sod1, Sohlh2, Sorl1, Sos1, Sostdc1, Sox21, Sox3, Sp8, Spaca1, Spag17, Spag7, Spag8, Spats2l, Spdya, Spink5, Spire1, Spo11, Spock3, Spp1, Sppl2b, Spred2, Sprr2e, Spryd7, Sptbn2, Spz1, Srebf2, Srf, Srfbp1, Srpk3, Srrt, Srsf1, Srsf11, Srsf4, Ssbp1, Sstr4, St7, Stambpl1, Stard6, Stimate, Stk32b, Stk36, Stk38l, Stmn1, Stmn3, Stoml3, Strada, Stradb, Strn3, Stx2, Sucla2, Suds3, Sugt1, Sult1d1, Suox, Supt16, Surf2, Sval1, Sval2, Syn1, Synm, Syt15, Sytl2, Sytl4, Sytl5, Taar1, Taar7a, Taar7f, Tacc1, Tacr1, Tacr3, Taf15, Taf7, Tagln, Tanc1, Tank, Tars3, Tas2r129, Tas2r138, Tax1bp3, Tbc1d13, Tbc1d5, Tbl1xr1, Tbx10, Tbx20, Tbxas1, Tcirg1, Tdh, Tdp1, Teddm2, Tekt2, Tet2, Tex16, Tex30, Tfb2m, Tgfb2, Tgfbr1, Thada, Thoc7, Timm10, Timm10b, Timm21, Tiparp, Tle1, Tlr1, Tm2d3, Tm9sf3, Tmcc3, Tmco4, Tmed10, Tmem100, Tmem106b, Tmem120a, Tmem138 (PMID 25560391)
- Tmem140, Tmem176a, Tmem200a, Tmem218, Tmem69, Tmem81, Tmem9b, Tmod2, Tmprss11g, Tmprss12, Tmprss15, Tmt1a, Tmt1a3, Tnfsf8, Tnip3, Tnks, Tnni1, Tnp1, Tnrc6b, Tom1l1, Tpcn1, Tpd52l1, Tpm3, Tprg1, Trappc3, Trdmt1, Trdn, Trhr, Trim36, Trim37, Trim39, Trim62, Trim7, Trim9, Triml1, Trip4, Triqk, Trpa1, Trps1, Trrap, Tsc2, Tsc22d1, Tsga13, Tspan12, Tspyl2, Tssk4, Ttc24, Ttk, Ttl, Ttn, Ttyh2, Tug1, Tusc1, Tut7, Txndc11, Txnrd1, Uba52, Ubap2, Ube2e3, Ube2m, Ube2v1, Ube2w, Ubl4b, Ubr5, Ubtd2, Ucp1, Uggt2, Ugt1a7c, Ulk1, Unc13d, Unc5c, Upb1, Upf3b, Usp17la, Usp2, Usp21, Usp24, Usp25, Usp48, Usp49, Utp14a, Utp18, Uts2r, Uxs1, V1rd19, Vezf1, Vill, Vmn1r11, Vmn1r15, Vmn1r17, Vmn1r183, Vmn1r206, Vmn1r219, Vmn1r229, Vmn1r236, Vmn1r28, Vmn1r38, Vmn1r43, Vmn1r65, Vmn1r67, Vmn1r69, Vmn1r75, Vmn1r78, Vmn1r82, Vps33b, Vps54, Vrk1, Vrk2, Vsig1, Vsig2, Vsig8, Vsnl1, Vsx1, Vwc2l, Washc2, Wbp11, Wdfy2, Wdr17, Wdr19, Wdr44, Wdr45b, Wdr6, Wdr62, Wdtc1, Wfdc1, Wfdc6a, Wnt11, Wnt16, Wsb1, Xirp2, Xlr4b, Xpa, Xpo1, Xrcc3, Xrcc4, Ybx3, Yeats4, Ywhae, Zap70, Zbed4, Zbp1, Zbtb20, Zbtb21, Zbtb4, Zbtb46, Zc3h3, Zcchc14, Zcchc18, Zcchc9, Zcrb1 (PMID 25560391)
- Zcwpw1, Zdhhc21, Zdhhc24, Zdhhc4, Zdhhc5, Zdhhc6, Zdhhc7, Zfand2a, Zfp160, Zfp260, Zfp275, Zfp277, Zfp28, Zfp316, Zfp318, Noazfp, Zfp366, Zfp385b, Zfp397, Zfp40, Zfp422, Zfp46, Zfp474, Zfp516, Zfp526, Zfp637, Zfp644, Zfp652, Zfp661, Zfp68, Zfp72, Zfp91, Zfp933, Zfp948, Zfpm2, Zfx, Zfy1, Zfyve1, Zic2, Zic4, Zkscan1, Zkscan2, Zmynd11, Zmynd15, Zpld1, Zswim8 (PMID 25560391)

Vehicle Emissions results in increased expression of mRNA:
- G6pdx, Gclc, Gclm, Gsr, Gsta3, Gstm1, Gstp2, Sod2 (PMID 18614404)
- Eif4g3, Mprip, Pan2, Pla2g2c, Tmc7, Vapa, Xrra1 (PMID 17295261)
- Adrb2, Rorc, Serpinb2, Tslp (PMID 28655636)
- Bdnf, Esr1, Esr2, Nrgn (PMID 19629445)
- Braf, Commd10, Tsix, Xist (PMID 23535403)
- Cat, Gpx3, Nqo1, Sod1 (PMID 30641076)
- Cyp11a1, Hmgcr, Scarb1, Tspo (PMID 22861003)
- Edn1, Mmp3, Mmp7, Timp2 (PMID 17065432)
- Eomes, Pax6, Sp1, Tbr1 (PMID 33327933)
- Aif1, Grin2b, Ptgs2 (PMID 29107071)
- Chmp4b, Cxcl10, Dbp (PMID 23940539)
- Cox18, Rac1, Sh3glb1 (PMID 29078374)
- Cyp17a1, Hsd17b3, Lhcgr (PMID 18449530)
- Il12a, Il2, Il5 (PMID 16007645)
- Il12b, Il4, Tnf (PMID 14594659)
- Mt1, Mt2, Saa3 (PMID 15522845)
- Sftpa1, Sftpd, Sphk1 (PMID 27376354)
- Camk4, Grin1 (PMID 19653804)
- Ccl2, Il1b (PMID 21920430)
- Ccl3, Grin2a (PMID 21663545)
- Ccl5, Il13 (PMID 16979384)
- Ccr2, Ccr5 (PMID 21906792)
- Chil3, Chil4 (PMID 18214922)
- Chrm1, Epo (PMID 27832168)
- Cxcl15, Lcn2 (PMID 19729031)
- Fosl1, Mmp9 (PMID 14565943)
- Gck, Mir133a-2 (PMID 28751527)
- Hmox1, Ogg1 (PMID 12919962)
- Icam1, Proc (PMID 21029357)
- Acaca (PMID 29175182)
- Bax (PMID 18940243)
- Csf2 (PMID 10550748)
- Cyp1a1 (PMID 11967619)
- Fas (PMID 11936774)
- Fshr (PMID 17365030)
- Gad2 (PMID 22659509)
- Il10 (PMID 12217215)
- Il6 (PMID 15798890)
- Muc5ac (PMID 20429853)
- Nfe2l2 (PMID 24330719)
- Ngf (PMID 23358141)
- Nos2 (PMID 12684091)
- Nos3 (PMID 22906174)
- Plin5 (PMID 31340670)
- Rela (PMID 21722660)
- Star (PMID 18805477)
- Tlr4 (PMID 11991888)
- Txn1 (PMID 16298680)

Vehicle Emissions affects the expression of mRNA:
- Acp5, Acsm4, Agbl4, Akap7, Atf3, Bag4, Bcap31, Bglap, Bglap2, Bhlha9, Btg2, Camk4, Catsper4, Cbr2, Ccl12, Cenpk, Chat, Clec4a2, Cnga4, Cyp2a21-ps, Dct, Dusp5, Ebf2, Elk1, Fam13c, Fetub, Fmr1nb, Gal3st2, Hif3a, Ifi27l2a, Ifit3, Irs1, Isg15, Klk6, Leprotl1, Mcu, Nr5a1, Oasl2, Or9q1, Parp12, Pick1, Pinx1, Psme3, Ptgr1, Ptprg, Pusl1, Rnf112, Rtp4, S100a8, Slc38a10, Slx4ip, Tlr7, Trerf1, Ttc9, Ugt2a1, Vax2, Xlr3b, Zmym1 (PMID 23940539)
- Cd14, Cxcl1, Cxcl5, Ifitm1, Lcn2, Pigr, Prom1, Reg3g, Retnla (PMID 18192680)
- Dhcr7, Fasn, Hmgcr, Scd1 (PMID 29175182)
- Nfe2l2, Ptgs2 (PMID 22906174)
- Ckmt2 (PMID 17295261)
- Il4 (PMID 12217215)
- Nos3 (PMID 21920430)
- Tlr4 (PMID 20362647)

Vehicle Emissions results in decreased expression of mRNA:
- Acsl6, Dnajb3, H3f3b, Pabpc2, Stk35, Tcf25, Thop1 (PMID 17295261)
- Aqp3, Cyp2f2, Krt18, Mslnl, Nr1i3, Sdad1, Umodl1 (PMID 23940539)
- Atp5pd, Ndufa1, Ndufa2, Ndufc2, Ndufs4, Noxo1, Prdx2 (PMID 29078374)
- Cd4, Esr1, Foxp3, Ifna1, Sos1 (PMID 27832168)
- Ifng, Il1b, Il6, Nos2 (PMID 12217215)
- Clca1, Lcn2, Slc26a4 (PMID 28655636)
- Amh, Nr5a1 (PMID 16788563)
- Bbip1, Pcdh1 (PMID 28751527)
- Bdnf, Il1a (PMID 22906174)
- Gclm, Sod3 (PMID 30641076)
- Il12b, Tnf (PMID 11936774)
- Mirlet7d, Mirlet7g (PMID 30172002)
- Mt1, Thra (PMID 19629445)
- Acly (PMID 31340670)
- Ahr (PMID 11967619)
- Cldn5 (PMID 33373663)
- Edn1 (PMID 21920430)
- Grin2a (PMID 26291742)
- Gstm1 (PMID 18307122)
- Hmox1 (PMID 20197249)
- Lhb (PMID 10509231)
- Sirt6 (PMID 30530184)
- Slc1a6 (PMID 22659509)

Vehicle Emissions results in increased expression of protein:
- Ccl2, Ccl3, Cxcl1, Il1b (PMID 12684091)
- Cxcl5, Il17a, Il17f, Il23a (PMID 24060272)
- Hmox1, Ifng, Il10, Il13 (PMID 17620185)
- Acacb, Fasn, Scd1 (PMID 29175182)
- Aif1, Il1a, Il3 (PMID 27865893)
- Bace1, Cyp1b1, Hspa1a (PMID 30055298)
- Ccl5, Il4 (PMID 16979384)
- F7, F8 (PMID 21029357)
- Gclc, Gclm (PMID 21920430)
- Mmp13, Nox4 (PMID 17449795)
- Nfe2l2, Nqo1 (PMID 30641076)
- Bax (PMID 18940243)
- Ccl20 (PMID 21906792)
- Cyp1a1 (PMID 11967619)
- Il5 (PMID 19074765)
- Il6 (PMID 15004186)
- Lin28b (PMID 30172002)
- Mmp9 (PMID 17065432)
- Nlrp3 (PMID 28814068)
- Nos2 (PMID 21722660)
- Ptgs2 (PMID 18187276)
- Rarres2 (PMID 26773141)
- Sirt1 (PMID 30530184)
- Star (PMID 17365030)
- Tnf (PMID 19729031)

Vehicle Emissions results in decreased expression of protein:
- Ccl11, Ccl5, Gstm1, Il10, Il1b, Il5 (PMID 18307122)
- Il12b, Il18, Tnf (PMID 11936774)
- Bcl2, Bcl2l1 (PMID 17240030)
- Cdx2, Pou5f1 (PMID 20525899)
- Ifng (PMID 15004186)
- Il9 (PMID 27865893)
- Mdm2 (PMID 18940243)
- Sod2 (PMID 19729031)

Vehicle Emissions analog results in increased expression of mRNA:
- Gclm, Gsta1, Nqo1, Sod3, Ugt1a6a (PMID 15322212)
- Ahrr (PMID 23274566)
- Hmox1 (PMID 10975858)

Vehicle Emissions results in increased phosphorylation of protein:
- Mapk8, Trp53 (PMID 17240030)
- Akt1 (PMID 16298680)

Vehicle Emissions analog results in decreased expression of mRNA:
- Bcl2l15, Cyp1b1, Ubd (PMID 23274566)

Vehicle Emissions results in increased activity of protein:
- Casp3 (PMID 18940243)
- Rela (PMID 21722660)
- Sod1 (PMID 30530184)

Vehicle Emissions results in increased secretion of protein:
- Il1b (PMID 28814068)
- Il6 (PMID 27543421)
- Tnf (PMID 16705808)

Vehicle Emissions affects the expression of protein:
- Gpt (PMID 29175182)
- Gclm (PMID 30641076)

Vehicle Emissions analog results in increased expression of protein:
- Hmox1 (PMID 10975858)
- Nfe2l2 (PMID 15322212)

Vehicle Emissions results in decreased secretion of protein:
- Il10, Tnf (PMID 12217215)

Vehicle Emissions results in increased expression of:
- Il6 (PMID 15279835)
- Scd1 (PMID 29175182)

Vehicle Emissions analog results in increased activity of protein:
- Ahr (PMID 18180859)

Vehicle Emissions results in increased cleavage of protein:
- Casp1 (PMID 28814068)

Vehicle Emissions results in decreased activity of protein:
- Cat (PMID 30641076)

Vehicle Emissions results in decreased methylation of promoter:
- Mir133a-2 (PMID 28751527)

Vehicle Emissions results in decreased expression of:
- Mme (PMID 21877416)

Vehicle Emissions affects the localization of protein:
- Nfkb1 (PMID 11991888)

Interactions in context:
- [Vehicle Emissions results in increased abundance of Particulate Matter] which results in decreased expression of ABCB1B mRNA (PMID 36246901)
- [Vehicle Emissions results in increased abundance of Particulate Matter] which affects the expression of ABCB5 mRNA (PMID 36293318)
- [Vehicle Emissions results in increased abundance of Particulate Matter] which results in increased expression of ABCC1 mRNA (PMID 31568751)
- [Vehicle Emissions results in increased abundance of Particulate Matter] which results in increased expression of ABCC5 mRNA (PMID 31568751)
- [Vehicle Emissions results in increased abundance of Particulate Matter] which results in decreased expression of ABCG1 mRNA (PMID 36246901)
- [Fatty Acids, Omega-3 deficiency co-treated with Vehicle Emissions] results in increased expression of ACACB mRNA (PMID 29175182)
- [Vehicle Emissions results in increased abundance of Particulate Matter] which results in decreased expression of ACOT1 mRNA (PMID 30975218)
- [Vehicle Emissions results in increased abundance of Particulate Matter] which results in increased expression of ACOT1 mRNA (PMID 34429070)
- [Vehicle Emissions results in increased abundance of Particulate Matter] which results in decreased expression of ACOT2 mRNA (PMID 30975218)
- [Vehicle Emissions results in increased abundance of Particulate Matter] which results in increased expression of ACSL6 mRNA (PMID 34429070)
- [Vehicle Emissions results in increased abundance of Particulate Matter] which results in increased expression of ACTA2 mRNA (PMID 36246901)
- [Vehicle Emissions results in increased abundance of Particulate Matter] which results in increased expression of ACVR2A mRNA (PMID 34429070)
- [ADAMTS8 gene mutant form affects the susceptibility to Vehicle Emissions] which results in decreased expression of ADAMTS8 mRNA (PMID 21222557, 21222557)
- [Vehicle Emissions results in increased abundance of Particulate Matter] which results in increased expression of ADGRG2 mRNA (PMID 34429070)
- AGT protein results in decreased susceptibility to Vehicle Emissions (PMID 22214961)
- Dietary Fats promotes the reaction [[Gasoline co-treated with Vehicle Emissions] results in increased expression of AGT protein] (PMID 31132127)
- [Gasoline co-treated with Vehicle Emissions] results in increased expression of AGT protein (PMID 31132127)
- Dietary Fats promotes the reaction [[Gasoline co-treated with Vehicle Emissions] results in increased expression of AGTR1A protein] (PMID 31132127)
- [Gasoline co-treated with Vehicle Emissions] results in increased expression of AGTR1A protein (PMID 31132127)
- [AHR gene mutant form affects the susceptibility to Vehicle Emissions] which results in decreased expression of AHR mRNA (PMID 21222557, 21222557)
- Dietary Fats promotes the reaction [[Gasoline co-treated with Vehicle Emissions] results in decreased expression of AHR mRNA] (PMID 31132127)
- [Vehicle Emissions analog co-treated with Coal Tar analog co-treated with Tobacco Smoke Pollution analog] results in increased expression of AHRR mRNA (PMID 23274566)
- [Vehicle Emissions analog co-treated with Coal Tar analog] results in increased expression of AHRR mRNA (PMID 23274566)
- [Vehicle Emissions results in increased abundance of Particulate Matter] which results in increased expression of AHRR mRNA (PMID 24365139)
- [Vehicle Emissions results in increased abundance of Particulate Matter] which results in decreased expression of AK4 mRNA (PMID 36246901)
- [lipopolysaccharide, E coli O55-B5 co-treated with Vehicle Emissions] results in increased expression of AKAP12 mRNA (PMID 15522845)
- 2-(4-morpholinyl)-8-phenyl-4H-1-benzopyran-4-one inhibits the reaction [lupeol inhibits the reaction [[Vehicle Emissions results in increased abundance of Particulate Matter] which results in decreased phosphorylation of AKT1 protein]] (PMID 39067743)
- astaxanthine inhibits the reaction [[Vehicle Emissions results in increased abundance of Particulate Matter] which results in decreased phosphorylation of AKT1 protein] (PMID 33008094)
- lupeol inhibits the reaction [[Vehicle Emissions results in increased abundance of Particulate Matter] which results in decreased phosphorylation of AKT1 protein] (PMID 39067743)
- TXN protein promotes the reaction [Vehicle Emissions results in increased phosphorylation of AKT1 protein] (PMID 16298680)
- [Vehicle Emissions results in increased abundance of Particulate Matter] which results in decreased phosphorylation of AKT1 protein (PMID 33008094, 39067743)
- Vehicle Emissions results in increased phosphorylation of and results in increased activity of AKT1 protein (PMID 17240030)
- [Fatty Acids, Omega-3 deficiency co-treated with Vehicle Emissions] results in increased expression of ALT protein (PMID 29175182)
- [Vehicle Emissions results in increased abundance of Particulate Matter] which results in increased expression of AMPD3 mRNA (PMID 31568751)
- [ANGPTL4 gene mutant form affects the susceptibility to Vehicle Emissions] which results in decreased expression of ANGPTL4 mRNA (PMID 21222557, 21222557)
- [Vehicle Emissions results in increased abundance of Particulate Matter] which results in decreased expression of ANGPTL4 mRNA (PMID 30975218)
- [Vehicle Emissions results in increased abundance of Particulate Matter] which results in increased expression of ANO2 mRNA (PMID 34429070)
- [Vehicle Emissions results in increased abundance of Particulate Matter] which results in increased expression of ANO5 mRNA (PMID 34609516)
- [Vehicle Emissions results in increased abundance of Particulate Matter] which results in decreased expression of ANP32A mRNA (PMID 31568751)
- [Vehicle Emissions results in increased abundance of Particulate Matter] which results in decreased expression of ANXA1 mRNA (PMID 36246901)
- [ANXA2 gene mutant form affects the susceptibility to Vehicle Emissions] which results in decreased expression of ANXA2 mRNA (PMID 21222557, 21222557)
- [Vehicle Emissions results in increased abundance of Ozone] which results in increased expression of APAF1 protein (PMID 21355040)
- [Vehicle Emissions results in increased abundance of Particulate Matter] which results in increased expression of APBA1 mRNA (PMID 36246901)
- [APBB2 gene mutant form affects the susceptibility to Vehicle Emissions] which results in decreased expression of APBB2 mRNA (PMID 21222557, 21222557)
- [Vehicle Emissions results in increased abundance of Particulate Matter] which results in increased expression of APOA1 mRNA (PMID 34609516)
- [Vehicle Emissions results in increased abundance of Particulate Matter] which results in increased expression of APOB mRNA (PMID 34609516)
- APOE gene mutant form affects the susceptibility to Vehicle Emissions (PMID 21222557, 22746401)
- [APOE gene mutant form affects the susceptibility to Vehicle Emissions] which results in increased expression of PTGIS mRNA (PMID 22746401)
- [APOE gene mutant form affects the susceptibility to Vehicle Emissions] which results in increased expression of PTGS2 mRNA (PMID 22746401)
- [APOE gene mutant form affects the susceptibility to Vehicle Emissions] which results in increased expression of PTGS2 protein (PMID 22746401)
- [APOE protein affects the susceptibility to Dietary Fats] promotes the reaction [Vehicle Emissions results in increased expression of HMOX1 mRNA] (PMID 24330719)
- [APOE protein affects the susceptibility to Dietary Fats] promotes the reaction [Vehicle Emissions results in increased expression of NFE2L2 mRNA] (PMID 24330719)
- [APOE protein affects the susceptibility to Dietary Fats] promotes the reaction [Vehicle Emissions results in increased expression of NQO1 mRNA] (PMID 24330719)
- APOE protein affects the susceptibility to Vehicle Emissions (PMID 17602821, 19150882)
- [APOE protein affects the susceptibility to Vehicle Emissions] which results in increased expression of EDN1 mRNA (PMID 19150882)
- [APOE protein affects the susceptibility to Vehicle Emissions] which results in increased expression of MMP2 mRNA (PMID 19150882)
- [APOE protein affects the susceptibility to Vehicle Emissions] which results in increased expression of MMP2 protein (PMID 19150882)
- [APOE protein affects the susceptibility to Vehicle Emissions] which results in increased expression of MMP9 mRNA (PMID 19150882)
- [APOE protein affects the susceptibility to Vehicle Emissions] which results in increased expression of MMP9 protein (PMID 19150882)
- [APOE protein affects the susceptibility to Vehicle Emissions] which results in increased expression of NOS2 mRNA (PMID 17602821)
- [APOE protein affects the susceptibility to Vehicle Emissions] which results in increased expression of TIMP2 mRNA (PMID 19150882)
- [APOE protein affects the susceptibility to Vehicle Emissions] which results in increased expression of TIMP2 protein (PMID 19150882)
- cyclo(Trp-Asp-Pro-Val-Leu) inhibits the reaction [[APOE protein affects the susceptibility to Vehicle Emissions] which results in increased expression of EDN1 mRNA] (PMID 19150882)
- cyclo(Trp-Asp-Pro-Val-Leu) inhibits the reaction [[APOE protein affects the susceptibility to Vehicle Emissions] which results in increased expression of MMP9 mRNA] (PMID 19150882)
- cyclo(Trp-Asp-Pro-Val-Leu) inhibits the reaction [[APOE protein affects the susceptibility to Vehicle Emissions] which results in increased expression of MMP9 protein] (PMID 19150882)
- Vehicle Emissions affects the reaction [APOE gene mutant form affects the susceptibility to Dietary Fats] (PMID 19891982)
- [Vehicle Emissions affects the reaction [APOE gene mutant form affects the susceptibility to Dietary Fats]] which results in decreased expression of MMP13 mRNA (PMID 19891982)
- [Vehicle Emissions affects the reaction [APOE gene mutant form affects the susceptibility to Dietary Fats]] which results in decreased expression of MMP8 mRNA (PMID 19891982)
- [Vehicle Emissions affects the reaction [APOE gene mutant form affects the susceptibility to Dietary Fats]] which results in increased expression of EDN1 mRNA (PMID 19891982)
- [Vehicle Emissions affects the reaction [APOE gene mutant form affects the susceptibility to Dietary Fats]] which results in increased expression of MMP9 mRNA (PMID 19891982)
- [Vehicle Emissions affects the reaction [APOE gene mutant form affects the susceptibility to Dietary Fats]] which results in increased expression of TIMP2 mRNA (PMID 19891982)
- [Vehicle Emissions results in increased abundance of Particulate Matter] which results in decreased expression of APOE mRNA (PMID 36246901)
- [Vehicle Emissions results in increased abundance of Particulate Matter] which results in increased expression of APOE mRNA (PMID 34609516)
- naringin inhibits the reaction [[Vehicle Emissions results in increased abundance of Particulate Matter] which results in decreased expression of AQP1 mRNA] (PMID 31301536)
- naringin inhibits the reaction [[Vehicle Emissions results in increased abundance of Particulate Matter] which results in decreased expression of AQP1 protein] (PMID 31301536)
- [Vehicle Emissions results in increased abundance of Particulate Matter] which results in decreased expression of AQP1 mRNA (PMID 31301536)
- [Vehicle Emissions results in increased abundance of Particulate Matter] which results in decreased expression of AQP1 protein (PMID 31301536)
- naringin inhibits the reaction [[Vehicle Emissions results in increased abundance of Particulate Matter] which results in decreased expression of AQP5 mRNA] (PMID 31301536)
- naringin inhibits the reaction [[Vehicle Emissions results in increased abundance of Particulate Matter] which results in decreased expression of AQP5 protein] (PMID 31301536)
- Roflumilast inhibits the reaction [[Vehicle Emissions results in increased abundance of Particulate Matter] which results in decreased expression of AQP5 mRNA] (PMID 31301536)
- [Vehicle Emissions results in increased abundance of Particulate Matter] which results in decreased expression of AQP5 mRNA (PMID 31301536)
- [Vehicle Emissions results in increased abundance of Particulate Matter] which results in decreased expression of AQP5 protein (PMID 31301536)
- astaxanthine inhibits the reaction [[Vehicle Emissions results in increased abundance of Particulate Matter] which results in decreased expression of ARG1 mRNA] (PMID 33008094)
- [Vehicle Emissions results in increased abundance of Particulate Matter] which results in decreased expression of ARG1 mRNA (PMID 33008094, 34429070)
- [Vehicle Emissions results in increased abundance of Particulate Matter] which results in increased expression of ARHGAP36 mRNA (PMID 34429070)
- [Vehicle Emissions results in increased abundance of Particulate Matter] which results in increased expression of ASNS mRNA (PMID 31568751)
- [Vehicle Emissions results in increased abundance of Particulate Matter] which results in decreased expression of ATF3 mRNA (PMID 36246901)
- [Vehicle Emissions results in increased abundance of Particulate Matter] which results in increased expression of ATP2A2 mRNA (PMID 36246901)
- [Vehicle Emissions results in increased abundance of Particulate Matter] which results in increased expression of ATP2A3 mRNA (PMID 36246901)
- [Vehicle Emissions results in increased abundance of Particulate Matter] which results in decreased expression of ATP2B1 mRNA (PMID 36246901)
- [Vehicle Emissions results in increased abundance of Particulate Matter] which results in decreased expression of ATP2B4 mRNA (PMID 36246901)
- Glutathione inhibits the reaction [[Vehicle Emissions results in increased abundance of Particulate Matter] which results in decreased activity of ATP5F1A protein] (PMID 38768936)
- GYY 4137 inhibits the reaction [[Vehicle Emissions results in increased abundance of Particulate Matter] which results in decreased activity of ATP5F1A protein] (PMID 38768936)
- [Vehicle Emissions results in increased abundance of Particulate Matter] which results in decreased activity of ATP5F1A protein (PMID 38768936)
- [Vehicle Emissions results in increased abundance of Particulate Matter] which affects the expression of BACH1 protein (PMID 29709705)
- [Vehicle Emissions results in increased abundance of Particulate Matter] which results in increased expression of BACH1 protein (PMID 22401859)
- [Vehicle Emissions results in increased abundance of Particulate Matter] which results in increased expression of BAIAP3 mRNA (PMID 34429070)
- pifithrin inhibits the reaction [Vehicle Emissions results in increased expression of BAX protein] (PMID 18940243)
- [Vehicle Emissions analog co-treated with Coal Tar analog co-treated with Tobacco Smoke Pollution analog] results in decreased expression of BCL2L15 mRNA (PMID 23274566)
- [Vehicle Emissions analog co-treated with Coal Tar analog] results in decreased expression of BCL2L15 mRNA (PMID 23274566)
- [BCO2 gene mutant form affects the susceptibility to Vehicle Emissions] which results in increased expression of BCO2 mRNA (PMID 21222557, 21222557)
- [Ozone co-treated with Vehicle Emissions] results in increased expression of BDNF mRNA (PMID 23358141)
- [Vehicle Emissions results in increased abundance of Particulate Matter] which results in decreased expression of BDNF mRNA (PMID 38056096)
- 2-(4-morpholinyl)-8-phenyl-4H-1-benzopyran-4-one inhibits the reaction [lupeol inhibits the reaction [[Vehicle Emissions results in increased abundance of Particulate Matter] which results in increased expression of BECN1 protein]] (PMID 39067743)
- lupeol inhibits the reaction [[Vehicle Emissions results in increased abundance of Particulate Matter] which results in increased expression of BECN1 protein] (PMID 39067743)
- [Vehicle Emissions results in increased abundance of Particulate Matter] which results in increased expression of BECN1 protein (PMID 39067743)
- [Vehicle Emissions results in increased abundance of Particulate Matter] which results in increased expression of BHLHE40 mRNA (PMID 34429070)
- [Vehicle Emissions results in increased abundance of Particulate Matter] which results in increased expression of BIK mRNA (PMID 36246901)
- [Vehicle Emissions results in increased abundance of Particulate Matter] which results in increased expression of BTG2 mRNA (PMID 36246901)
- [Vehicle Emissions results in increased abundance of Particulate Matter] which results in decreased expression of C3 mRNA (PMID 36246901)
- [Vehicle Emissions results in increased abundance of Particulate Matter] which results in decreased expression of CACNA1A mRNA (PMID 36246901)
- [Vehicle Emissions results in increased abundance of Particulate Matter] which results in increased expression of CACNB3 mRNA (PMID 36246901)
- [Vehicle Emissions results in increased abundance of Particulate Matter] which results in increased expression of CADM1 mRNA (PMID 34429070)
- [Vehicle Emissions results in increased abundance of Particulate Matter] which results in decreased expression of CADPS mRNA (PMID 36246901)
- [Vehicle Emissions results in increased abundance of Particulate Matter] which results in increased expression of CALB2 mRNA (PMID 34429070)
- [CALCRL gene mutant form affects the susceptibility to Vehicle Emissions] which results in decreased expression of CALCRL mRNA (PMID 21222557, 21222557)
- [Vehicle Emissions results in increased abundance of Particulate Matter] which results in increased expression of CALM5 mRNA (PMID 34609516)
- [Vehicle Emissions results in increased abundance of Particulate Matter] which results in decreased expression of CALR mRNA (PMID 31568751)
- [Vehicle Emissions results in increased abundance of Particulate Matter] which results in increased expression of CAMK2D mRNA (PMID 34429070)
- [CAMSAP2 gene mutant form affects the susceptibility to Vehicle Emissions] which results in increased expression of CAMSAP2 mRNA (PMID 21222557, 21222557)
- Acetylcysteine inhibits the reaction [Vehicle Emissions results in increased cleavage of CASP1 protein] (PMID 28814068)
- pifithrin inhibits the reaction [Vehicle Emissions results in increased activity of CASP3 protein] (PMID 18940243)
- [Vehicle Emissions results in increased abundance of Ozone] which results in increased expression of CASP3 mRNA (PMID 21355040)
- [Vehicle Emissions results in increased abundance of Ozone] which results in increased expression of CASP3 protein (PMID 21355040)
- Vehicle Emissions results in increased cleavage of and results in increased activity of CASP3 protein (PMID 17240030)
- [CAV1 gene mutant form affects the susceptibility to Vehicle Emissions] which results in decreased expression of CAV1 mRNA (PMID 21222557, 21222557)
- [Vehicle Emissions results in increased abundance of Particulate Matter] which results in increased expression of CBR3 mRNA (PMID 31568751)
- [Vehicle Emissions results in increased abundance of Particulate Matter] which results in increased expression of CCBE1 mRNA (PMID 34429070)
- Vehicle Emissions promotes the reaction [Antigens, Dermatophagoides results in increased expression of CCL11 protein] (PMID 24060272)
- [NFE2L2 gene mutant form affects the susceptibility to Vehicle Emissions] which results in increased expression of CCL17 protein (PMID 18614404)
- Vehicle Emissions analog promotes the reaction [lipopolysaccharide, E coli O55-B5 results in increased expression of CCL2 protein] (PMID 12832678)
- Vehicle Emissions inhibits the reaction [Lipopolysaccharides results in increased expression of CCL2 mRNA] (PMID 17076685)
- Vehicle Emissions inhibits the reaction [Lipopolysaccharides results in increased expression of CCL2 protein] (PMID 17076685)
- TLR4 protein affects the reaction [Vehicle Emissions results in increased expression of CCL3 protein] (PMID 16254717)
- Vehicle Emissions analog inhibits the reaction [lipopolysaccharide, E coli O55-B5 results in increased expression of CCL3 protein] (PMID 12832678)
- Vehicle Emissions analog promotes the reaction [lipopolysaccharide, E coli O55-B5 results in increased expression of CCL3 protein] (PMID 12832678)
- Vehicle Emissions promotes the reaction [Endotoxins results in increased expression of CCL3 protein] (PMID 11991888)
- [lipopolysaccharide, E coli O55-B5 co-treated with Vehicle Emissions] results in increased expression of CCL4 mRNA (PMID 15522845)
- CCR2 protein results in increased susceptibility to Vehicle Emissions (PMID 21906792)
